# CNOT7 (CCR4-NOT transcription complex subunit 7)

Organism: Homo sapiens
Source: TRRUST v2
Content: regulatory links found by sentence-based text mining and checked by hand

Targets, direction not stated (2):
- MSMB (microseminoprotein beta): PMID 15937477
- PMP22 (peripheral myelin protein 22): PMID 15937477
